M-phase inducer phosphatase 1 (gene CDC25A, UniProt A7MBD1, BMDBP01233)

Organism: Bos taurus
Type: enzyme
EC: 3.1.3.48
General function: Involved in protein tyrosine phosphatase activity
Specific function: Tyrosine protein phosphatase which functions as a dosage-dependent inducer of mitotic progression. Directly dephosphorylates CDK1 and stimulates its kinase activity. Also dephosphorylates CDK2 in complex with cyclin E, in vitro (By similarity).

Associated metabolites:
L-Tyrosine